Pathway figure: Cytoscape network analysis of select lipid pathways in the serum when comparing Probiotic + Rice Bran and Probiotic
Paper: Rice Bran and Probiotics Alter the Porcine Large Intestine and Serum Metabolomes for Protection against Human Rotavirus Diarrhea. Nora Jean Nealon, et al. Front Microbiol. 2017;8:653. PMC5399067, F4
Possible Homo sapiens genes, matched automatically to the figure's text: GPI

Caption: Cytoscape network analysis of select lipid pathways in the serum when comparing Probiotic + Rice Bran and Probiotic. Cytoscape visualization of lipid metabolites in serum metabolic pathways associated with anti-diarrheal activity across Pro+RB and Pro. For each metabolite, node diameter is proportional to the magnitude of the fold difference in Pro+RB compared to Pro. Node color indicates the direction of a metabolite’s fold difference: red indicates metabolites with a higher scaled abundance in Pro+RB (p < 0.05), blue indicates lower abundance in Pro+RB (p < 0.05), pink indicates trending higher in Pro+RB (0.05 < p < 0.10), and light blue indicates trending lower in Pro+RB (0.05 < p < 0.10). Black nodes indicate metabolites with fold differences that were not significantly altered between treatments. The pathway enrichment score is the number in the circle for each pathway.
